Organism: Sodalis glossinidius (strain morsitans)

Sub-pathway: glutathione from L-cysteine and L-glutamate
Step 1 of 2: Glutamate--cysteine ligase, gene gshA (SG0541), UniProt Q2NVK9, EC 6.3.2.2
  L-cysteine + L-glutamate + ATP = gamma-L-glutamyl-L-cysteine + ADP + phosphate + H(+) [RHEA:13285]
  Evidence for the pathway: by sequence model

Pathway: glutathione biosynthesis (sulfur metabolism) in Sodalis glossinidius (strain morsitans).
